Type: protein
Organism: Homo sapiens

Curated causal relations that act on it:
- AKT (protein family: AKT1, AKT2, AKT3) stabilizes [this protein] by phosphorylation at Ser102 (KLREKQLsHSLRAVS).
  Evidence (PMID 16498402; Rattus norvegicus, PC-12 cell): Phosphorylation of [this protein] in Ser105 by the serine–threonine kinase AKT stabilizes [this protein] and protects it from proteasomal degradation

Regulated entity: BEX1
Identifier: Q9HBH7
Protein name: Protein BEX1